SMTNL2
Organism: Homo sapiens
Identifier: Q2TAL5
Protein name: Smoothelin-like protein 2

Regulation collected from pathway and interaction resources:
- FOXP3 (Forkhead box protein P3) regulates transcription of SMTNL2 [HTRIdb; PMID 20554955]

Intercellular roles and location: intracellular